Pathway figure: Mechanisms by which phthalates affected autophagy
Paper: The potential mechanisms underlying phthalate-induced hypospadias: a systematic review of rodent model studies. Youtian Zhang, et al. Front Endocrinol (Lausanne). 2024;15(NA). PMC11652206, F4
Candidate Homo sapiens genes, from OCR of the figure and alias matching: DBP, HHIP, MTOR, PTCH1, AR, GLI1

Caption: Mechanisms by which phthalates affected autophagy. DBP could enhance autophagy through various pathways, including disrupting androgen signaling, inhibiting the PI3K/Akt/mTOR signaling pathway, impairing the hedgehog signaling pathway, and activating the PERK/eIF2α signaling pathway. However, the elevated levels of NONRATT008453.2 following DBP treatment exhibited autophagy-inhibiting effects. (Solid arrows represent mechanisms that have been demonstrated in the included studies). Dashed arrows indicate that mechanisms were proposed but were not experimentally validated in the included studies. Diamond-shaped icons represent the mechanisms that have been validated in vitro experiment in the included studies)
